OCEL1: innate immunity interactions
Curated in InnateDB. Organism: Homo sapiens.

APP physically associates with OCEL1 (physical association). protein array, PMID 21832049